Reaction: water (CHEBI:15377) + phenyl sulfate (CHEBI:85289) => hydron (CHEBI:15378) + sulfate (CHEBI:16189) + phenol (CHEBI:15882)

Mechanism proposal 1 (rating 3 of 3): The sulfate ester cleavage involves an aldehyde hydrate, a modified residue FGly 51, as the functional group that initiates the reaction through a nucleophilic attack on the sulphur atom of the substrate. Lys 113 and FGly 51 contribute to electron density withdrawal from the sulfate oxygen atoms to give increased electrophilicity at the sulphur centre. The nucleophilicity of the oxygen in the aldehyde hydrate is enhanced by coordination to the Ca cation and facilitated proton transfer by Asp 317. An alcohol is eliminated in an SN2 substitution reaction, and the pentacoordinate sulphur intermediate is stabilised by Lys 375, His 211 and the Ca cation - the His or the Lys can act as proton donors to the alcoholate depending on the pH conditions. Sulfate elimination regenerates the aldehyde, by deprotonation of FGly 51 with His 115 acting as a proton acceptor. The aldehyde is hydrated by water, with the C-O bond being polarised by His 115, Arg 55, Asn 318 and the Ca cation.
Step 1. Asp317 activates the hydrate via deprotonation.
Step 2. The activated hydrate attacks the sulfate group, and the bond between the sulfate and the phenol is cleaved.
Step 3. The hydrate collapses into an aldehyde and sulfate is released.
Chemical components: intermediate terminated, overall product formed, bimolecular nucleophilic substitution, unimolecular elimination by the conjugate base, heterolysis, overall reactant used, intermediate formation, proton transfer
References: (PMID:10212197); (PMID:11435113); (PMID:23280779)

Catalytic residues:
- Asn318 (Asn318 in PDB 1hdh chain A, CATH 3.40.720.10): metal ligand
- Asp13 (Asp13 in PDB 1hdh chain A, CATH 3.40.720.10): metal ligand
- Asp14 (Asp14 in PDB 1hdh chain A, CATH 3.40.720.10): metal ligand
- Cys51 (X51 in PDB 1hdh chain A, CATH 3.40.720.10), ptm: covalently attached, increase electrophilicity, metal ligand, nucleophile, proton donor
- Lys113 (Lys113 in PDB 1hdh chain A, CATH 3.40.720.10): electrostatic stabiliser, increase electrophilicity
- His115 (His115 in PDB 1hdh chain A, CATH 3.40.720.10): electrostatic stabiliser, proton acceptor
- Arg55 (Arg55 in PDB 1hdh chain A, CATH 3.40.720.10): electrostatic stabiliser
- His211 (His211 in PDB 1hdh chain A, CATH 3.40.720.10): electrostatic stabiliser, proton donor
- Asp317 (Asp317 in PDB 1hdh chain A, CATH 3.40.720.10): activator, increase nucleophilicity, metal ligand, proton acceptor
- Lys375 (Lys375 in PDB 1hdh chain A, CATH 3.40.720.10): electrostatic stabiliser

The enzyme is arylsulfatase (EC 3.1.6.1), M-CSA entry 661. Reference protein: atsA (P51691) of Pseudomonas aeruginosa (strain ATCC 15692 / DSM 22644 / CIP 104116 / JCM 14847 / LMG 12228 / 1C / PRS 101 / PAO1).
Sulfatase enzymes are a highly homologous enzyme family which catalyse the hydrolysis of sulphate-ester bonds.
